Level of organisation: Molecular
Cell type: hepatocyte
Component: process signaling (GO:0023052), object oxysterols receptor LXR-alpha (PR:000011395), action increased
Upstream events: Activation, PPARα
Downstream events: Increased, De Novo FA synthesis

Name: Activation, LXR alpha
Key event 483, AOP-Wiki

Part of:
- NFE2L2/FXR activation leading to hepatic steatosis (AOP 61, as key event)